Reaction: nicotine-Delta1'5'-iminium ion + Oxidized-Flavoproteins = (S)-nicotine + Reduced-Flavoproteins
Not balanced or not checked.
Compounds:
- nicotine-Delta1'5'-iminium ion (MNXM12465; metacycM:CPD-3186), C10H13N2, charge 1, SMILES C[N+]1=CCC[C@H]1C1=CN=CC=C1
- Oxidized-Flavoproteins (MNXM729102; seedM:cpd27744), C12H9N4O2*, charge 0, SMILES [*]N1C2=CC(C)=C(C)C=C2N=C2C(=O)NC(=O)N=C21
- (S)-nicotine (MNXM727560; chebi:59806), C10H15N2, charge 1, SMILES C[NH+]1CCC[C@H]1C1=CN=CC=C1
- Reduced-Flavoproteins (MNXM728243; seedM:cpd28070), C12H11N4O2*, charge 0, SMILES [*]N1C2=CC(C)=C(C)C=C2NC2C(=O)NC(=O)N=C21

The same reaction in each source database:
- ModelSEED: Nicotine + Reduced-Flavoproteins = 5 H+ + (S)-1-(methylene-11C)-2-(3-pyridinyl)pyrrolidinium + Oxidized-Flavoproteins

Names: RXN66-61.c; RXN66-61.r; unspecific monooxygenase
EC numbers: 1.14.14.1 (unspecific monooxygenase)
Source identifiers: ModelSEED rxn26993, ModelSEED rxn26994
MetaNetX MNXR177946
